EC 3.1.7.9: isotuberculosinol synthase (BRENDA)
Reaction: tuberculosinyl diphosphate + H2O = (13S)-isotuberculosinol + diphosphate
Class: Hydrolases > Acting on ester bonds > Diphosphoric-monoester hydrolases
Synonyms: Rv3378c, Rv3378c protein